One subsystem of OptFlux repository model iLC915, a genome-scale metabolic model of Komagataella phaffii GS115: 2 reactions.

- Citrate_C6H8O7 [cytoplasm] <-> Citrate_C6H8O7 [peroxisome]. Citrate peroxisomal transport, no gene assigned.
- H2O_H2O [peroxisome] <-> H2O_H2O [cytoplasm]. H2O peroxisomal transport, no gene assigned.

Subsystem: Peroxisomal Transport